Candidate Homo sapiens genes, from OCR of the figure and alias matching: ABI1, MECR, SLC31A1, ABI2, ABI3

Caption: Overview of the elaborate genetic interactions between glucose and hormone signaling in Arabidopsis thaliana.Glucose signaling mediated by HXK1 leads to increased ABA levels and induces both ABA synthesis (ABA1-3 and AAO3 gene expression) and ABA (ABI3-5, ABI8, ABF2-mediated) signaling to control seedling development. Other ABA-insensitive signaling mutants (abi1-1, abi2-1) do not exhibit the gin phenotype, suggesting distinct ABA signaling pathway for Glc signaling and the vegetative stress response. The glucose insensitive (gin) phenotype is mimicked by ethylene precursor treatment of wild-type plants and is also displayed in constitutive ethylene biosynthesis (eto1) and constitutive ethylene signaling (ctr1) mutants, whereas the ethylene-insensitive mutants etr1-1, ein2, ein3 as well as mkk9 exhibit glucose hypersensitivity (glo phenotypes). Glucose and ethylene signaling converge on the regulation of the ETHYLENE INSENSITIVE3 (EIN3) TF to differentially modulate its protein stability. The bifurcate and antagonistic CTR1 and MKK9 pathways are both critical in determining ethylene-signaling specificity through two MAPK phosphorylation sites with opposite effects on EIN3 stability. In addition, HXK-signaling positively and negatively interacts with auxin and cytokinin signaling, respectively. More details on hormone and sugar interactions are presented in the text.
Paper: Sugar Sensing and Signaling. Matthew Ramon, et al. Arabidopsis Book. 2008;6:e0117. PMC3243355, Figure 3
Pathway figure: Sugar Sensing and Signaling
